Ufmylation pathway (Human).
Organism: Homo sapiens
Type: Gene Ontology causal activity model
Gene products: UBA5, UFC1, UFL1, UFM1, UFSP1

Activities in causal order:
1. cysteine-type peptidase activity, enabled by UFSP1 [direct assay: PMID 35525273, PMID 35926457]
   input: UFM1 [PMID 35525273, PMID 35926457]
   occurs in: cytosol [PMID 35926457]
   part of: protein maturation (part of protein ufmylation) [PMID 35525273, PMID 35926457]
   provides input for step 2 (UBA5 UFM1 activating enzyme activity) [direct assay: PMID 35525273, PMID 35926457]

2. UFM1 activating enzyme activity, enabled by UBA5 [direct assay, mutant phenotype: PMID 15071506, PMID 27545681, PMID 27653677, PMID 29295865]
   input: UFM1 [PMID 15071506, PMID 27545681]
   part of: protein ufmylation [PMID 15071506, PMID 27545681, PMID 27653677]
   provides input for step 3 (UFC1 UFM1 conjugating enzyme activity) [direct assay, mutant phenotype: PMID 15071506, PMID 27545681, PMID 27653677, PMID 29295865]

3. UFM1 conjugating enzyme activity, enabled by UFC1 [direct assay: PMID 15071506, PMID 38383789]
   input: UFM1 [PMID 38383789]
   part of: protein ufmylation [PMID 15071506, PMID 29868776, PMID 32160526]
   provides input for step 4 (UFL1 UFM1 ligase activity) [direct assay: PMID 15071506, PMID 38383789]

4. UFM1 ligase activity, enabled by UFL1 [direct assay: PMID 20018847, PMID 30886146, PMID 32160526]
   part of: protein ufmylation [PMID 20018847, PMID 30886146, PMID 32160526]